Organism: Homo sapiens

Regulation collected from pathway and interaction resources:
1. Signalling regulators without a cited paper, each activates [this gene product]: SUMF1 [Wang]
2. AR (Androgen receptor) regulates transcription of [this gene product] [HTRIdb; PMID 20610535]
3. STAT6 (Signal transducer and activator of transcription 6) regulates transcription of [this gene product] [PAZAR; PMID 21828071]
4. Binding partners, no direction known: ABL1 [DOMINO, SPIKE; PMID 17474147]; FYN [DOMINO, SPIKE; PMID 17474147]; NCK1 [DOMINO, SPIKE; PMID 17474147]; SRC [DOMINO, SPIKE; PMID 17474147]

Intercellular roles and location: ecm, intracellular, transmembrane

Target: GNS
Identifier: P15586
Protein name: N-acetylglucosamine-6-sulfatase